Relations of Homo sapiens ASIP in Comparative Toxicogenomics Database, through Pathway Commons

ASIP is affected by acrylamide [PMID 32763439]; aristolochic acid A [PMID 33212167]; bis(2-ethylhexyl) phthalate [PMID 31163220]; rotenone [PMID 29955902]; sodium arsenite [PMID 25879800].